CDKN2B-AS1 (CDKN2B and CDKN2A antisense cis and trans regulatory RNA 1)
Homo sapiens, OmniPath curated lncRNA targets

Targets, direction not stated (3):
- CBX7 (chromobox 7): LncRNADisease; PMID 20541999, 20956613, 21874119
- PRC1 (protein regulator of cytokinesis 1): LncRNADisease; PMID 20541999, 21828241, 21831473, 21925379
- SUZ12 (SUZ12 polycomb repressive complex 2 subunit): LncRNADisease; PMID 21151178, 21874119
